MIBiG BGC0003385: pavettamine

Organism: Paraburkholderia caledonica SM1 (NCBI taxon 134536)
Biosynthetic class: other (Hydroxylated polyamine)
Locus: CP195755.1, positions 615386-620883. Evidence linking the locus to the compound: Heterologous expression [doi:10.64898/2026.06.12.731819]; Knock-out studies [doi:10.64898/2026.06.12.731819]
Annotation: completeness complete, quality questionable.

Compounds
pavettamine: C10H25N3O4, 251.1845 Da; SMILES NC[C@@H](O)C[C@@H](O)CNC[C@H](O)C[C@H](O)CN; bioactivity: Cytotoxicity (tested, not observed); structure evidence: X-ray crystallography [doi:10.1016/j.tet.2010.01.043]; database ids chebi:178009

Enzyme order: pavA->pavB->pavC => pavettamine (C([C@H](CN)O)[C@@H](CNC[C@H](C[C@H](CN)O)O)O) [doi:10.1016/j.tet.2010.01.043]

References: doi:10.64898/2026.06.12.731819, doi:10.1016/j.tet.2010.01.043